EC 3.1.3.1: alkaline phosphatase (BRENDA) (part 3 of 13)

Mori, S.; Okamoto, M.; Nishibori, M.; Ichimura, M.; Sakiyama, J.; Endo, H. Purification and characterization of alkaline phosphatase from Bacillus stearothermophilus (1999), Biotechnol. Appl. Biochem., 29, 235-239.
Organisms: Geobacillus stearothermophilus
Substrates and products: p-nitrophenyl phosphate + H2O -> p-nitrophenol + phosphate
Metals and ions: Mg2+ (bivalent metal ions required, maximal enhancement in presence of Mg2+)
KM: 1.114 mM for p-nitrophenyl phosphate
Specific activity: 4.43 µmol/min/mg
Subunits: x * 32000, SDS-PAGE
Molecular weight: 32000 Da (x * 32000, SDS-PAGE)
pH optimum: 9
pH range: 7-10.5 (pH 7.0: about 10% of maximal activity, pH 10.5: about 35% of maximal activity)
Temperature optimum: 60-70 °C
Thermal stability: 37 °C (1 h, 25% loss of activity, 12 h, 62% loss of activity); 60 °C (about 65% loss of activity after 1 h, complete loss of activity after 6 h)

Dong, G.; Zeikus, J.G. Purification and characterization of alkaline phosphatase from Thermotoga neapolitana (1997), Enzyme Microb. Technol., 21, 335-340.
Organisms: Thermotoga neapolitana
Substrates and products: 5'-ADP + H2O -> ?; 5'-ATP + H2O -> ?; D-fructose 6-phosphate + H2O -> D-fructose + phosphate; fructose 1,6-diphosphate + H2O -> ?; glucose 1-phosphate + H2O -> glucose + phosphate; Glucose 6-phosphate + H2O -> Glucose + phosphate; glycerophosphate + H2O -> glycerol + phosphate; p-nitrophenyl phosphate + H2O -> p-nitrophenol + phosphate
Metals and ions: Co2+ (enhances activity, twice as active than with either Zn2+ or Mn2+); Mn2+ (enhances activity); Zn2+ (enhances activity)
KM: 0.183 mM for p-nitrophenyl phosphate
Specific activity: 663.3 µmol/min/mg
Subunits: dimer (2 * 45000, SDS-PAGE)
Molecular weight: 45000 Da (2 * 45000, SDS-PAGE); 87000 Da (gel filtration)
pH optimum: 9.9
pH range: 8-11.5 (pH 8.0: about 40% of maximal activity, pH 11.5: about 45% of maximal activity)
Temperature optimum: 85 °C
Temperature range: 60-95 °C (60°C: about 45% of maximal activity, 9°C: about 60% of maximal activity)
Thermal stability: thermostability is increased 30fold by Co2+ and 23fold by Mg2+; 90 °C (half-life: 238 min, in presence of Co2+); 100 °C (40 min, in presence of 40 mM Co2+, 3% loss of activity)

Rina, M.; Pozidis, C.; Mavromatis, K.; Tzanodaskalaki, M.; Kokkinidis, M.; Bouriotis, V. Alkaline phosphatase from the antarctic strain TAB5. Properties and psychrophilic adaptations (2000), Eur. J. Biochem., 267, 1230-1238.
Organisms: antarctic bacterium
Substrates and products: p-nitrophenyl phosphate + H2O -> p-nitrophenol + phosphate
Inhibitors (-): EDTA (0.1 mM, 50% inhibition); Zn2+
Specific activity: 1650 µmol/min/mg
pH optimum: 8.5
Temperature optimum: 25 °C
Temperature range: 25 °C (0°C: 38% of maximal activity, 25°C: optimum)
Thermal stability: 45 °C (15 min, 50% inactivation); 50 °C (15 min, complete inactivation)
Cloning: expression in Escherichia coli

Say, J.C.; Ciuffi, K.; Furriel, R.P.M.; Ciancaglini, P.; Leone, F.A. Alkaline phosphatase from rat osseous plates: purification and biochemical characterization of a soluble form (1991), Biochim. Biophys. Acta, 1074, 256-262.
Organisms: Rattus norvegicus
Substrates and products: ATP + H2O -> ?; diphosphate + H2O -> 2 phosphate; p-nitrophenyl phosphate + H2O -> p-nitrophenol + phosphate
Metals and ions: Ca2+ (20-25% stimulation); Co2+ (no stimulation); Mg2+ (20-25% stimulation); Mn2+ (no stimulation)
Inhibitors (-): Zn2+
Specific activity: 190.3 µmol/min/mg
Localisation: soluble
Source tissue: osseous plate
Subunits: dimer (2 * 80000, SDS-PAGE)
Molecular weight: 80000 Da (2 * 80000, SDS-PAGE); 163000 Da (gel filtration)
pH optimum: 9.5 (0.1 mM p-nitrophenyl phosphate); 10 (1 mM p-nitrophenyl phosphate)
Thermal stability: 37 °C (very stable); 55 °C (15 min, about 80% loss of activity)

Politino, M.; Brown, J.; Usher, J.J. Purification and characterization of an extracellular alkaline phosphatase from Penicillium chrysogenum (1996), Prep. Biochem. Biotechnol., 26, 171-181.
Organisms: Penicillium chrysogenum
Substrates and products: alpha-naphthyl phosphate + H2O -> 1-naphthol + phosphate; etoposide phosphate + H2O -> ?; p-nitrophenyl phosphate + H2O -> p-nitrophenol + phosphate
Metals and ions: Mg2+ (enhances activity to a lesser extent than Mg2+); Zn2+ (enhances activity to a lesser extent than Mg2+)
Inhibitors (-): Cu2+ (weak inhibition); EDTA; Hg2+
KM: 1.3 mM for p-nitrophenyl phosphate
Localisation: extracellular
Post-translational modification: side-chain modification (contains 6-11% carbohydrate per weight)
Subunits: monomer (1 * 58000, SDS-PAGE)
Molecular weight: 58000 Da (1 * 58000, SDS-PAGE)
pH optimum: 9 (hydrolysis of p-nitrophenyl phosphate)
Temperature optimum: 40-50 °C
Temperature range: 20-60 °C (20°C: about 35% of maximal activity, 60°C: about 30% of maximal activity)

Kihn, L.; Rutkowski, D.; Nakatsui, T.; Stinson, R.A. Properties of amphiphilic and hydrophilic forms of alkaline phosphatase from human liver (1991), Enzyme, 45, 155-164.
Organisms: Homo sapiens
Substrates and products: p-nitrophenyl phosphate + H2O -> p-nitrophenol + phosphate
Activators (+): albumin (3fold stimulation of hydrophilic enzyme, slight stimulation of amphiphilic enzyme); phosphatidylcholine (1fold stimulation of hydrophilic enzyme form); phosphatidylethanolamine (1fold stimulation of hydrophilic enzyme form); phosphatidylinositol (1.5fold stimulation of hydrophilic enzyme form); phosphatidylserine (1fold stimulation of amphiphilic enzyme form, 3fold stimulation of hydrophilic enzyme form)
KM: 0.02 mM for p-nitrophenyl phosphate (pH 9.0, hydrophilic and amphiphilic enzyme form); 4.48 mM for p-nitrophenyl phosphate (pH 10.3, hydrophilic enzyme form); 5.02 mM for p-nitrophenyl phosphate (pH 10.3, amphiphilic enzyme form)
Localisation: membrane (covalent attachment of the hydrophobic phosphatidylinositol membrane anchor causes the amphiphilic form to behave anomalously on electrophoresis)
Source tissue: liver (amphiphilic and hydrophilic enzyme form)
Molecular weight: 214000 Da (hydrophilic enzyme form, gradient gel electrophoresis); 255000 Da (hydrophilic enzyme form, gel filtration)

Yamashita, Y.; Toyoshima, K.; Yamazaki, M.; Hanada, N.; Takehara, T. Purification and characterization of alkaline phosphatase of Bacteroides gingivalis 381 (1990), Infect. Immun., 58, 2882-2887.
Organisms: Porphyromonas gingivalis, Porphyromonas gingivalis 381
Substrates and products: 3-phosphoglycerate + H2O -> glycerol + phosphate [Porphyromonas gingivalis]; alpha-naphthyl phosphate + H2O -> 1-naphthol + phosphate [Porphyromonas gingivalis]; ATP + H2O -> ? [Porphyromonas gingivalis, Porphyromonas gingivalis 381]; casein + H2O -> ? [Porphyromonas gingivalis, Porphyromonas gingivalis 381]; p-nitrophenyl phosphate + H2O -> p-nitrophenol + phosphate [Porphyromonas gingivalis, Porphyromonas gingivalis 381]; phosphoserine + H2O -> phosphate + Ser [Porphyromonas gingivalis, Porphyromonas gingivalis 381]; pyridoxal 5'-phosphate + H2O -> ? [Porphyromonas gingivalis, Porphyromonas gingivalis 381]
KM: 0.037 mM for p-nitrophenyl phosphate (pH 9.2, absence of divalent metal ions) [Porphyromonas gingivalis]; 0.22 mM for p-nitrophenyl phosphate (pH 10.2, in presence of 1 mM Mn2+) [Porphyromonas gingivalis]
Localisation: periplasm (released from the periplasmic space into the culture supernatant as a soluble form) [Porphyromonas gingivalis]
Subunits: dimer (2 * 61000, SDS-PAGE) [Porphyromonas gingivalis]
Molecular weight: 61000 Da (2 * 61000, SDS-PAGE) [Porphyromonas gingivalis]; 130000 Da (gel filtration) [Porphyromonas gingivalis]
pH optimum: 9.1-9.3 (in absence of divalent metal ions) [Porphyromonas gingivalis]; 10.1-10.3 (in presence of Mn2+ or Zn2+) [Porphyromonas gingivalis]

Fernandes, S.S.; Furriel, R.P.M.; Petenusci, S.O.; Leone, F.A. Streptozotocin-induced diabetes: significant changes in the kinetic properties of the soluble form of rat bone alkaline phosphatase (1999), Biochem. Pharmacol., 58, 841-849.
Organisms: Rattus norvegicus
Protein: streptozotocin-induced diabetic rat
Substrates and products: bis-p-nitrophenyl phosphate + H2O -> ? (weak activity); diphosphate + H2O -> 2 phosphate (weak activity); p-nitrophenyl phosphate + H2O -> p-nitrophenol + phosphate
Localisation: soluble
Source tissue: bone; osseous plate
Subunits: dimer (2 * 80000, denaturing PAGE)
Molecular weight: 80000 Da (2 * 80000, denaturing PAGE); 160000 Da (gel filtration)
Thermal stability: 45 °C (180 min, stable); 50 °C (denaturation follows first order kinetics with t1/2 values ranging from 3.5 min to 57.7 min)

Fujimori-Arai, Y.; Koyama, I.; Hirano, K.; Sakagishi, Y.; Komoda, T. Purification and partial characterization of intestinal-like alkaline phosphatase in rabbit kidney (1991), Arch. Biochem. Biophys., 284, 320-325.
Organisms: Oryctolagus cuniculus
Protein: a major intestinal-like isoenzyme and a minor tissue-unspecific type
Substrates and products: p-nitrophenyl phosphate + H2O -> p-nitrophenol + phosphate
KM: 0.28 mM for p-nitrophenyl phosphate
Source tissue: kidney
Post-translational modification: side-chain modification (glycoprotein)
Subunits: x * 72000, SDS-PAGE
Molecular weight: 72000 Da (x * 72000, SDS-PAGE)
pH optimum: 10.1
Purification: intestinal-like isoenzyme

Chuang, N.N.; Yang, B.C. A comparative study of alkaline phosphatases among human placenta, bovine milk, hepatopancreas of shrimp Penaeus monodon (Crustacea: decapoda) and clam Meretrix lusoria (bivalvia: veneidae): to obtain an alkaline phosphatase with improved characteristics as a reporter (1990), Comp. Biochem. Physiol. B, 96, 787-789.
Organisms: Homo sapiens, Meretrix lusoria, Penaeus monodon
Substrates and products: p-nitrophenyl phosphate + H2O -> p-nitrophenol + phosphate [Homo sapiens]
Source tissue: milk [Homo sapiens]; placenta [Homo sapiens]
pH optimum: 10 [Homo sapiens, Penaeus monodon, Meretrix lusoria]
Thermal stability: 50 °C (10 min, stable) [Homo sapiens, Penaeus monodon, Meretrix lusoria]; 65 °C [Homo sapiens]; 65 °C (30 min, stable) [Meretrix lusoria]

Martinez, M.B.; Schendel, F.J.; Flickinger, M.C.; Nelsestuen, G.L. Kinetic properties of enzyme populations in vivo: alkaline phosphatase of the Escherichia coli periplasm (1992), Biochemistry, 31, 11500-11509.
Organisms: Escherichia coli
KM: 0.0154 mM for p-nitrophenyl phosphate (MOPS buffer)
Localisation: periplasm

Belland, L.; Visser, L.; Poppema, S.; Stinson, R.A. Characterization of the alkaline phosphatase expressed on the surface of a Hodgki's lymphoma cell line (1993), Enzyme Protein, 47, 73-82.
Organisms: Homo sapiens
Inhibitors (-): L-homoarginine; L-Phe-Gly-Gly; Phe
Localisation: plasma membrane
Source tissue: L-428 cell; liver; SAOS-2 cell
Molecular weight: 211000 Da (hydrophilic liver enzyme, density gradient gel electrophoresis); 220000 Da (hydrophilic enzyme from osteosarcoma cells, density gradient gel electrophoresis); 227000 Da (hydrophilic enzyme from lymphoma cells L248, density gradient gel electrophoresis); 433000 Da (amphiphilic liver enzyme, density gradient gel electrophoresis); 483000 Da (amphiphilic enzyme from osteosarcoma cells, density gradient gel electrophoresis); 494000 Da (amphiphilic enzyme from lymphoma cells L248, density gradient gel electrophoresis)

Hoylaerts, M.F.; Manes, T.; Millan, J.L. Molecular mechanism of uncompetitive inhibition of human placental and germ-cell alkaline phosphatase (1992), Biochem. J., 286, 23-30.
Organisms: Homo sapiens
Substrates and products: p-nitrophenyl phosphate + H2O -> p-nitrophenol + phosphate
Inhibitors (-): Leu (L-Leu, uncompetitive, D-Leu with greatly decreased efficiencies); leucinamide; leucinol; Phe (L-Phe, uncompetitive, D-Phe with greatly decreased efficiencies)
Source tissue: placenta
Variants: R166A (mutation changes the inhibition mechanism of the mutant enzyme to a more complex mixed-type inhibition with decreased affinities for L-Leu and L-Phe)

Lee, M.H.; Nittayajarn, A.; Ross, R.P.; Rothschild, C.B.; Parsonage, D.; Claiborne, A.; Rubens, C.E. Characterization of Enterococcus faecalis alkaline phosphatase and use in identifying Streptococcus agalactiae secreted proteins (1999), J. Bacteriol., 181, 5790-5799.
Organisms: Enterococcus faecalis
Cloning: expression in Escherichia coli, Escherichia faecalis, Streptococcus agalactiae or Streptococcus pyogenes

Tibbitts, T.T.; Xu, X.; Kantrowitz, E.R. Kinetics and crystal structure of a mutant Escherichia coli alkaline phosphatase (Asp-369->Asn): a mechanism involving one zinc per active site (1994), Protein Sci., 3, 2005-2014.
Organisms: Escherichia coli
KM: 0.0094 mM for p-nitrophenyl phosphate (wild type enzyme, in absence of a phosphate acceptor); 0.02124 mM for p-nitrophenyl phosphate (wild type enzyme, in presence of a phosphate acceptor); 0.05972 mM for p-nitrophenyl phosphate (mutant enzyme D369N, in presence of a phosphate acceptor); 0.176 mM for p-nitrophenyl phosphate (mutant enzyme D369N, in absence of a phosphate acceptor); 2.941 mM for p-nitrophenyl phosphate (mutant enzyme D369A, in absence of a phosphate acceptor)
kcat: 0.01 s-1 for p-nitrophenyl phosphate (mutant enzyme D369A, in absence of a phosphate acceptor); 0.4 s-1 for p-nitrophenyl phosphate (mutant enzyme D369N, in absence of a phosphate acceptor); 44.5 s-1 for p-nitrophenyl phosphate (wild type enzyme); 80.5 s-1 for p-nitrophenyl phosphate (wild type enzyme, in presence of a phosphate acceptor); 230 s-1 for p-nitrophenyl phosphate (mutant enzyme D369N, in presence of a phosphate acceptor)
Variants: D369A (mutant enzyme shows reduced turnover rates and increased Km-value); D369N (mutant enzyme shows reduced turnover rates and increased Km-value. The reaction mechanism of the mutant enzyme involves only 1 metal with the possible assistance of a His side chain)

McCarthy, A.D.; Cortizo, A.M.; Gimenez-Segura, G.; Bruzzone, L.; Etcheverry, S.B. Non-enzymatic glycosylation of alkaline phosphatase alters its biological properties (1998), Mol. Cell. Biochem., 181, 63-69.
Organisms: Bos taurus
Localisation: membrane (membrane-bound exoenzyme which faces the extracellular compartment)
Source tissue: intestine
Post-translational modification: side-chain modification (in vitro glycosylation of the enzyme and consecutive alteration of its activity and structure)

Ezawa, T.; Kuwahara, S.; Sakamoto, K.; Yoshida, T.; Saito, M. Specific inhibitor and substrate specificity of alkaline phosphatase expressed in the symbiotic phase of the arbuscular mycorrhizal fungus Glomus etunicatum (1999), Mycologia, 91, 636-641.
Organisms: Claroideoglomus etunicatum
Natural substrates and products: involvement of the enzyme in sugar metabolism
Substrates and products: 2-phosphoglycerate + H2O -> glycerol + phosphate; beta-glycerophosphate + H2O -> glycerol + phosphate; glucose 1-phosphate + H2O -> glucose + phosphate; Glucose 6-phosphate + H2O -> Glucose + phosphate; trehalose 6-phosphate + H2O -> trehalose + phosphate
Inhibitors (-): Be2+; molybdate
KM: 1.47 mM for trehalose 6-phosphate; 1.49 mM for glucose 6-phosphate; 2.22 mM for glucose 1-phosphate; 3.35 mM for beta-Glycerophosphate

Mahmoodian, F.; Gosiewska, A.; Peterkofsky, B. Regulation and properties of bone alkaline phosphatase during vitamin C deficiency in guinea pigs (1996), Arch. Biochem. Biophys., 336, 86-96.
Organisms: Cavia porcellus
Natural substrates and products: alkaline phosphatase activity is decreased during vitamin C deficiency. The decreased expression of collagen, alkaline phosphatase, and osteocalcin can explain the defects in bone caused by scurvy
Source tissue: bone

Feldbush, T.L.; Lafrenz, D. Alkaline phosphatase on activated B cells characterization of the expression of alkaline phosphatase on activated B cells (1991), J. Immunol., 147, 3690-3695.
Organisms: Rattus norvegicus
Localisation: membrane
Source tissue: B-lymphocyte cell line (initial expression of mAPase occurs as cells progressed into S phase)
Post-translational modification: side-chain modification (glycoprotein); side-chain modification (glycoprotein is anchored to the membrane by the glycosyl-phosphatidylinositol linkage)

Hojring, N.; Svensmark, O. Carboxylesterases of human brain extract. Purification and properties of a butyrylesterase (1977), Biochim. Biophys. Acta, 481, 500-514.
Organisms: Homo sapiens
Inhibitors (-): DFP; diethyl-p-nitrophenyl phosphate; NEM (very slowly); p-hydroxymercuribenzoate (reactivation by DTT and 2-mercaptoethanol)
Source tissue: brain
Molecular weight: 340000 Da (gel filtration)

Malamy, M.; Horecker, B.L. Alkaline phosphatase (crystalline) (1966), Methods Enzymol., 9, 639-642.
Organisms: Escherichia coli, Escherichia coli C4F1
Inhibitors (-): Cys [Escherichia coli]; thioglycolic acid [Escherichia coli]
Specific activity: 48.33 µmol/min/mg [Escherichia coli]
Stability: not stable to freezing [Escherichia coli]
Storage: 22°C, room temperature, stable for many months [Escherichia coli]
Purification: strain C4F1 [Escherichia coli]

Wolf, P.L.; Horwitz, J.P.; Vazquez, J.; von der Muehll, E. A new histochemical stain for neutrophilic leukocyte alkaline phosphatase (1968), Enzymologia, 35, 154-156.
Organisms: Homo sapiens
Substrates and products: p-toluidinium 5-bromo-4-chloro-3-indolyl phosphate + H2O -> ?
Source tissue: leukocyte (neutrophilic from peripheral blood)

Stagni, N.; Vittur, F.; de Bernard, B. Solubility properties of alkaline phosphatase from matrix vesicles (1983), Biochim. Biophys. Acta, 761, 246-251.
Organisms: Bos taurus
Substrates and products: ATP + H2O -> ?; p-nitrophenyl phosphate + H2O -> p-nitrophenol + phosphate
Metals and ions: Ca2+ (activates); Mg2+ (activates)
Inhibitors (-): 1-bromotetramisole; levamisole
KM: 0.1 mM for ATP; 0.62 mM for p-nitrophenyl phosphate
Localisation: membrane (exclusively a membrane protein)
Source tissue: cartilage (from calf scapulas, matrix vesicles)

Ji, C.N.; Jiang, T.; Chen, M.Q.; Sheng, X.Y.; Mao, Y.M. Purification, crystallization and preliminary X-ray studies of thermostable alkaline phosphatase from Thermus sp. 3041 (2001), Acta Crystallogr. Sect. D, 57, 614-615.
Organisms: Thermus sp., Thermus sp. 314
Reaction and mechanism: a phosphate monoester + H2O = an alcohol + phosphate (Wide specificity. Also catalyses transphosphorylations. Some enzymes hydrolyse diphosphate) [Thermus sp.]
Crystal structure: 10 mg/ml, purified recombinant enzyme, hanging-drop vapour-diffusion method, equal volumes of protein and precipitant solution, precipitant solution: 140 mM MgCl2, 100 mM HEPES, pH 7.5, 28.5% PEG 400, X-ray diffraction sturcture determinationand analysis at 2.16 A [Thermus sp.]
Cloning: overexpression in Escherichia coli TG1 [Thermus sp.]
Purification: recombinant from Escherichia coli [Thermus sp.]
Names used: alkaline phosphatase [Thermus sp.]; AP [Thermus sp.]

Zhang, F.; Murhammer, D.W.; Linhardt, R.J. Enzyme kinetics and glycan structural characterization of secreted alkaline phosphatase prepared using the baculovirus expression vector system (2002), Appl. Biochem. Biotechnol., 101, 197-210.
Organisms: Homo sapiens
Protein: secreted alkaline phosphatase SEAP containing a single N-glycan chain, a model protein for investigation of glycosylation pattern
Reaction and mechanism: a phosphate monoester + H2O = an alcohol + phosphate (Wide specificity. Also catalyses transphosphorylations. Some enzymes hydrolyse diphosphate)
Substrates and products: 4-nitrophenyl phosphate + H2O -> 4-nitrophenol + phosphate
KM: 4.59 mM for 4-nitrophenyl phosphate (pH 9.8, recombinant enzyme expressed in Tn-5B1-4 cells); 6.76 mM for 4-nitrophenyl phosphate (pH 9.8, recombinant enzyme expressed in Sf-9 cells); 49.7 mM for 4-nitrophenyl phosphate (pH 9.8, native placental enzyme)
Specific activity: 629 µmol/min/mg (purified recombinant enzyme expressed in Sf-9 cells); 738 µmol/min/mg (purified native placental enzyme); 850 µmol/min/mg (purified recombinant enzyme expressed in Tn-5B1-4 cells)
Source tissue: placenta (placental SEAP)
Post-translational modification: glycoprotein (secreted alkaline phosphatase SEAP containing a single N-glycan chain, a model protein for investigation of glycosylation patterns, recombinant enzymes expressed in insect cells shows differing patterns: Sf-9 cell derived enzyme has Mna4GlcNAc2 and FucMan4GlcAc2 as major N-glycans, while the Tn-5B1-4 cell derived enzyme has Man2GlcAc2 as major N-glycan, glycan structures overview)
Subunits: monomer (1 * 64000, recombinant enzyme, SDS-PAGE, 1 * 66200, native enzyme, SDS-PAGE)
Molecular weight: 64000 Da (1 * 64000, recombinant enzyme, SDS-PAGE, 1 * 66200, native enzyme, SDS-PAGE); 65000 Da (about, recombinant enzyme, gel filtration); 66200 Da (native placental enzyme, gel filtration)
pH optimum: 9.8 (assay at)
Cloning: expression in Spodoptera frugiperda Sf9 and Trichoplusia ni BTI-Tn-5B1-4 insect cells via infection with recombinant Autographa california multiple nuclear polyhedrovirus expressing SEAP under control of the polyhedrin promotor, the recombinant enzyme expressed in the 2 different insect cell lines show differing N-glycan structures
Purification: recombinant enzyme from expression in insect cells
Names used: SEAP; secreted alkaline phosphatase

Zappa, S.; Rolland, J.L.; Flament, D.; Gueguen, Y.; Boudrant, J.; Dietrich, J. Characterization of a highly thermostable alkaline phosphatase from the euryarchaeon Pyrococcus abyssi (2001), Appl. Environ. Microbiol., 67, 4504-4511.
Organisms: Pyrococcus abyssi
Protein: phoA (Q9UZV2) (euryarchaeon, strain Orsay, highly thermostable enzyme)
Reaction and mechanism: a phosphate monoester + H2O = an alcohol + phosphate (Wide specificity. Also catalyses transphosphorylations. Some enzymes hydrolyse diphosphate)
Substrates and products: 4-nitrophenyl phosphate + H2O -> 4-nitrophenol + phosphate; the enzyme also dephosphorylizes cohesive and blunt ends of DNA fragments, cohesive ends are slightly preferred
Metals and ions: highly dependent on divalent cations
Activators (+): Co2+ (2fold activation at 1 mM); Mg2+ (2fold activation at 1 mM); Zn2+ (2fold activation at 1 mM)
Inhibitors (-): 2-mercaptoethanol (68% inhibition at 1 mM, 86% inhibition at 10 mM); Ca2+ (17% inhibition at 1 mM); Cu2+ (28% inhibition at 1 mM); DTT (nearly complete inhibition at 2 mM); EDTA (90% inhibition at 1 mM); EGTA (82% inhibition at 1 mM); KCl (90% remaining activity); molybdate (slight inhibition at 10 mM); no inhibition by molybdate and vanadate; NaCl (2 M, 60% remaining activity); Ni2+ (56% inhibition at 1 mM); phosphate; vanadate
Subunits: dimer (2 * 54000, SDS-PAGE); monomer (1 * 54000, SDS-PAGE); both monomeric and dimeric enzyme forms exist, no cysteine residues are involved in intramolecular disulfide bonds
Molecular weight: 54000 Da (1 * 54000, SDS-PAGE); 54000 Da (2 * 54000, SDS-PAGE)
pH optimum: 11
pH range: 9-12
Temperature optimum: 70 °C
Temperature range: 37-80 °C (25% of maximal activity at 37°C, 80% of maximal activity at 60-80°C)
pI: 4.9 (calculation from amino acid sequence)
Thermal stability: 90 °C (80% remaining activity after 36 h); 100 °C (half-life 18 h); 105 °C (half-life 5 h); 115 °C (inactivation within 30 min)
Cloning: DNA and amino acid sequence determination and analysis, expression in Escherichia coli HMS174 (DE3)
Purification: recombinant from Escherichia coli, 450fold, to 95% purity
Names used: alkaline phosphatase; AP

Sasaki, T.; Amizuka, N.; Irie, K.; Ejiri, S.; Ozawa, H. Localization of alkaline phosphatase and osteopontin during matrix mineralization in the developing cartilage of coccygeal vertebrae (2000), Arch. Histol. Cytol., 63, 271-284.
Organisms: Mus musculus
Protein: four-days-old ICR mice
Reaction and mechanism: a phosphate monoester + H2O = an alcohol + phosphate (Wide specificity. Also catalyses transphosphorylations. Some enzymes hydrolyse diphosphate)
Natural substrates and products: the enzyme is involved in the regulation of mineralization of cartilage matrix
Localisation: extracellular; membrane (associated to the outside of cell membranes of chondrocytes)
Source tissue: cartilage (matrix, during early-stages of mineralization, in the proliferative and the hypertrophic zones); chondrocyte (associated to memebranes, and in the inter-territorial region); osteogenic cell
Names used: alkaline phosphatase; ALPase

Morales, A.C.; Nozawa, S.R.; Thedei, G.Jr.; Maccheroni, W.Jr.; Rossi, A. Properties of a constitutive alkaline phosphatase from strain 74A of the mold Neurospora crassa (2000), Braz. J. Med. Biol. Res., 33, 905-912.
Organisms: Neurospora crassa, Neurospora crassa St. L. 74A
Protein: constitutive enzyme expression [Neurospora crassa, Neurospora crassa St. L. 74A]
Reaction and mechanism: a phosphate monoester + H2O = an alcohol + phosphate (Wide specificity. Also catalyses transphosphorylations. Some enzymes hydrolyse diphosphate) [Neurospora crassa]
Substrates and products: 4-nitrophenyl phosphate + H2O -> 4-nitrophenol + phosphate [Neurospora crassa, Neurospora crassa St. L. 74A]; alpha-naphthyl phosphate + H2O -> alpha-naphthol + phosphate [Neurospora crassa, Neurospora crassa St. L. 74A]; beta-glyceryl phosphate + H2O -> glycerol + phosphate [Neurospora crassa, Neurospora crassa St. L. 74A]; L-histidinyl phosphate + H2O -> L-histidinol + phosphate [Neurospora crassa, Neurospora crassa St. L. 74A]
Metals and ions: Be2+ [Neurospora crassa]; Mg2+ (activation) [Neurospora crassa]; Zn2+ (activation) [Neurospora crassa]
Activators (+): EDTA [Neurospora crassa]; histidine [Neurospora crassa]; Tris-HCl buffer [Neurospora crassa]
KM: 0.35 mM for 4-nitrophenyl phosphate (pH 8.9, 37°C) [Neurospora crassa]; 0.44 mM for Alpha-naphthyl phosphate (pH 8.9, 37°C) [Neurospora crassa]; 0.47 mM for L-histidinyl phosphate (pH 8.9, 37°C) [Neurospora crassa]; 2.46 mM for beta-glyceryl phosphate (pH 8.9, 37°C) [Neurospora crassa]
Specific activity: 223.3 µmol/min/mg (purified enzyme) [Neurospora crassa]
Source tissue: culture condition:acetate-grown cell (most efficient in presence of saturating phosphate at pH 7.1) [Neurospora crassa]; mycelium [Neurospora crassa]
Subunits: monomer (1 * 56000, SDS-PAGE) [Neurospora crassa]
Molecular weight: 56000 Da (1 * 56000, SDS-PAGE) [Neurospora crassa]; 58000 Da (gel filtration) [Neurospora crassa]
pH optimum: 9.5-10.5 [Neurospora crassa]
Thermal stability: Tris-HCl partly protects against heat inactivation [Neurospora crassa]; 70 °C (half-life 19 min in Tris-HCl, 2.3 min in CHES) [Neurospora crassa]
Purification: to homogeneity, 131.4fold [Neurospora crassa]
Names used: alkaline phosphatase [Neurospora crassa]

Magnusson, P.; Farley, J.R. Differences in sialic acid residues among bone alkaline phosphatase isoforms: a physical, biochemical, and immunological characterization (2002), Calcif. Tissue Int., 71, 508-518.
Organisms: Homo sapiens
Reaction and mechanism: a phosphate monoester + H2O = an alcohol + phosphate (Wide specificity. Also catalyses transphosphorylations. Some enzymes hydrolyse diphosphate)
Natural substrates and products: the enzyme is necessary for the initiation of mineralization by osteoblast-derived matrix vesicles but not for the continuation of the processes
Substrates and products: 4-nitrophenyl phosphate + H2O -> 4-nitrophenol + phosphate
Inhibitors (-): L-homoarginine (83% inhibition at 10 mM for all three isozymes); levamisole (96-98% inhibition at 1 mM for all three isozymes); no inhibition at 10 mM by L-phenylalanine at 10 mM for all three isozymes
KM: kinetics; 0.028 mM for 4-nitrophenyl phosphate (isozyme B2, pH 8.8); 0.034 mM for 4-nitrophenyl phosphate (isozyme B1, pH 8.8); 0.038 mM for 4-nitrophenyl phosphate (isozyme B/I, pH 8.8); 0.32 mM for 4-nitrophenyl phosphate (isozyme B/I, pH 10.0); 0.35 mM for 4-nitrophenyl phosphate (isozyme B2, pH 10.0); 0.48 mM for 4-nitrophenyl phosphate (isozyme B1, pH 10.0)
Localisation: extracellular (BALP is an ectoenzyme attached to the osteoblast cell membrane by a glycosylphosphatidylinositol anchor); membrane (BALP is an ectoenzyme attached to the osteoblast cell membrane by a glycosylphosphatidylinositol anchor)
Source tissue: bone; the different enzyme forms differ in their half-lives of circulation; osteoblast; SAOS-2 cell (osteosarcoma cells, contain isozymes of the bone alkaline phosphatase form, main isozymes are B1 and B2, and intestinal alkaline phosphatase form, e.g. isozyme B/I which is composed of 70% bone and 30% intestinal enzyme); serum (contains isozymes of the bone alkaline phosphatase form, main isozymes are B1 and B2, and intestinal alkaline phosphatase form, e.g. isozyme B/I which is composed of 70% bone and 30% intestinal enzyme)
Post-translational modification: glycoprotein (N-glycosylated, isozymes B1, B2, and B/I, contain different amounts of carbohydrates with terminal sialic acids, total carbohydrate content of the isozymes is 14% for B/I, 21% for B1, and 23% for B2)
Molecular weight: 126000 Da (isozyme B/I, native PAGE); 136000 Da (isozyme B1, native PAGE); 141000 Da (isozyme B2, native PAGE)
Thermal stability: 56 °C (15 min, 3-4% remaining activity for all three isozymes)
Purification: partial purification of isozymes
Names used: BALP; bone alkaline phosphatase

Masuda, R.; Sakiyama, H.; Nonaka, T.; Kwan, A.; Nakagawa, K.; Moriya, H.; Imajoh-Ohmi, S.; Honjo, M.; Yoshida, K. Establishment and characterization of tartrate-resistant acid phosphatase and alkaline phosphatase double positive cell lines (2001), Cell Tissue Res., 304, 351-359.
Organisms: Cricetulus griseus
Protein: Syrian hamster
Reaction and mechanism: a phosphate monoester + H2O = an alcohol + phosphate (Wide specificity. Also catalyses transphosphorylations. Some enzymes hydrolyse diphosphate)
Substrates and products: 4-nitrophenyl phosphate + H2O -> 4-nitrophenol + phosphate
Metals and ions: Mg2+
Inhibitors (-): tartrate-rsistant
Source tissue: bone marrow (cell culture); cartilage (humeral epiphyseal from 14-days-old hamsters); CCP-2 cell (morphologically macrophage-like cells cloned from bone marrow cells by coculturing bone marrow cells with chondrocytes, the CCP-2 cells are similar to osteoclast but not the same); chondrocyte (hypertrophic); located at the secondary ossification site of hamster humerus; osteoblast (cell surface)
pH optimum: 9.5 (assay at)
Temperature optimum: 37 °C (assay at)
Application: analysis (CCP-2 cells are an important tool for investigation of chondrooclastogenesis/osteoclastogenesis and endochondrial ossification)
Names used: alkaline phosphatase; ALP

Mazorra, M.T.; Rubio, J.A.; Blasco, J. Acid and alkaline phosphatase activities in the clam Scrobicularia plana: kinetic characteristics and effects of heavy metals (2002), Comp. Biochem. Physiol. B, 131, 241-249.
Organisms: Scrobicularia plana
Protein: clam, Da Costa 1778
Reaction and mechanism: a phosphate monoester + H2O = an alcohol + phosphate (Wide specificity. Also catalyses transphosphorylations. Some enzymes hydrolyse diphosphate)
Substrates and products: 4-nitrophenyl phosphate + H2O -> 4-nitrophenol + phosphate
Inhibitors (-): Cd2+ (39% inhibition of the enzyme at 1 mM in the gills, but not in digestive gland); Cu2+; Hg2+; inhibition level is tissue-dependent; Zn2+ (about 30% inhibition at 1 mM in gill, mantle, and siphon)
KM: kinetics; 1.51 mM for 4-nitrophenyl phosphate (pH 9.5, 30°C, foot); 2.48 mM for 4-nitrophenyl phosphate (pH 8.5, 30°C, digestive gland and siphon); 2.88 mM for 4-nitrophenyl phosphate (pH 8.5, 30°C, mantle); 4.52 mM for 4-nitrophenyl phosphate (pH 8.5, 30°C, gills)
Source tissue: digestive gland (highest enzyme activity); foot; gill; mantle; siphon
pH optimum: 8.5-9.5
Temperature optimum: 30-40 °C
Temperature range: 20-60 °C
Thermal stability: 60 °C (5 min, nearly complete loss of activity)
Names used: alkaline phosphatase; ALP

Hauksson, J.B.; Andresson, O.S.; Asgeirsson, B. Heat-labile bacterial alkaline phosphatase from a marine Vibrio sp (2000), Enzyme Microb. Technol., 27, 66-73.
Organisms: Vibrio sp., Vibrio sp. 2P44
Protein: Vibrio 2P44 [Vibrio sp., Vibrio sp. 2P44]
Reaction and mechanism: a phosphate monoester + H2O = an alcohol + phosphate (Wide specificity. Also catalyses transphosphorylations. Some enzymes hydrolyse diphosphate) [Vibrio sp.]
Substrates and products: 4-nitrophenyl phosphate + H2O -> 4-nitrophenol + phosphate [Vibrio sp., Vibrio sp. 2P44]
Metals and ions: metalloenzyme [Vibrio sp.]
Inhibitors (-): EDTA (inactivation after 1 h at 1 mM) [Vibrio sp.]; phosphate (competitive) [Vibrio sp.]
Ki: 1.7 mM for phosphate (pH 8.0, 25°C) [Vibrio sp.]
KM: kinetics at several temperatures and pH-value combinations [Vibrio sp.]; 0.96 mM for 4-nitrophenyl phosphate (pH 10.0, 25°C) [Vibrio sp.]
kcat: 350 s-1 for 4-nitrophenyl phosphate (pH 10.0, 25°C) [Vibrio sp.]
Specific activity: 3707 µmol/min/mg (purified enzyme) [Vibrio sp.]
Localisation: extracellular (secretion to the culture medium) [Vibrio sp.]
Subunits: monomer (1 * 55000, SDS-PAGE) [Vibrio sp.]
Molecular weight: 50000-55000 Da (gel filtration and native PAGE) [Vibrio sp.]; 55000 Da (1 * 55000, SDS-PAGE) [Vibrio sp.]
pH optimum: 10 [Vibrio sp.]
Temperature optimum: 25 °C (assay at) [Vibrio sp.]
pI: 7.6 (isoelectric focusing, strain G15-21) [Vibrio sp.]; 9.5 (isoelectric focusing in presence of 8 M urea and 1.25 mM DTT, strain G15-21) [Vibrio sp.]
Thermal stability: 15 °C (fully stable below) [Vibrio sp.]; 32 °C (half-life 30 min) [Vibrio sp.]; 40 °C (half-life 6 min) [Vibrio sp.]
Purification: from strain G15-21, 151fold from the culture medium [Vibrio sp.]
Names used: alkaline phosphatase [Vibrio sp.]